Pathway: pyridoxine 5'-phosphate biosynthesis
Organism: Helicobacter pylori (strain Shi470)

Class: Cofactor biosynthesis

Sub-pathway: pyridoxine 5'-phosphate from D-erythrose 4-phosphate
Step 4 of 5: 4-hydroxythreonine-4-phosphate dehydrogenase, gene pdxA (HPSH_08240), UniProt B2UVZ9, EC 1.1.1.262
  4-(phosphooxy)-L-threonine + NAD(+) = 3-amino-2-oxopropyl phosphate + CO2 + NADH [RHEA:32275]
  Cofactors: Zn(2+), Mg(2+), Co(2+)
  Location: Cytoplasm
  Function: Catalyzes the NAD(P)-dependent oxidation of 4-(phosphooxy)-L-threonine (HTP) into 2-amino-3-oxo-4-(phosphooxy)butyric acid which spontaneously decarboxylates to form 3-amino-2-oxopropyl phosphate (AHAP).
  Evidence for the pathway: by sequence model
Step 5 of 5: Pyridoxine 5'-phosphate synthase, gene pdxJ (HPSH_08235), UniProt B2UVZ8, EC 2.6.99.2
  3-amino-2-oxopropyl phosphate + 1-deoxy-D-xylulose 5-phosphate = pyridoxine 5'-phosphate + phosphate + 2 H2O + H(+) [RHEA:15265]
  Location: Cytoplasm
  Evidence for the pathway: by sequence model
